NrdR regulon
Brucella melitensis 16M, RegPrecise 3

Biological process: Deoxyribonucleotide biosynthesis
Effector: Deoxyribonucleotides
Regulator family: NrdR
Regulator locus tag: BMEI1190
Regulog: NrdR - Rhizobiales
Regulator type: Transcription factor
Regulation mode: repressor
Size: 5 genes in 2 operons
Method: comparative genomics reconstruction; positions are relative to the first gene's start codon

Regulated operons:
Operon nrdJ
  Sites: GCACAATATCTAGCGT at -537 (score 4.9); ACACAAGATTTAGTAT at -279 (score 5.3); CTACTATATATAGAAC at -31 (score 4.5)
  nrdJ (BMEI0943): Ribonucleotide reductase of class II (coenzyme B12-dependent) (EC 1.17.4.1)
Operon nrdH-nrdI-nrdE-nrdF
  Site: CTACCATATCTTGTGT at -555 (score 5)
  nrdH (BMEII0932): Glutaredoxin-like protein NrdH, required for reduction of Ribonucleotide reductase class Ib
  nrdI (BMEII0931): Ribonucleotide reductase stimulatory protein NrdI
  nrdE (BMEII0930): Ribonucleotide reductase of class Ib (aerobic), alpha subunit (EC 1.17.4.1)
  nrdF (BMEII0929): Ribonucleotide reductase of class Ib (aerobic), beta subunit (EC 1.17.4.1)
